# RAB3 GTPase-activating complex
Organism: Homo sapiens
Complex Portal accession: CPX-15884
Also called: RAB3GAP complex
Assembly: Heterodimer

Plays a regulatory role in membrane trafficking, particularly in exocytosis, by acting on RAB GTPases, the master regulators of intracellular vesicle transport. A RAB3 GTPase-activating complex which activates various RAB3 subfamily members (RAB3A, RAB3B, RAB3C and RAB3D), RAB5A and RAB43 by converting active RAB3-GTP to the inactive form RAB3-GDP. Also acts as a guanine nucleotide exchange factor (GEF) which recruits RAB18 (Q9NP72), and promotes the conversion of inactive RAB18-GDP to the active form RAB18-GTP a regulator of lipid droplet metabolism, ER-to-Golgi trafficking, secretion, and autophagy. Mutations in RAB3GAP1, RAB3GAP2, or RAB18 cause Warburg Micro Syndrome (WMS), a rare recessive disorder marked by microcephaly, cataracts, optic atrophy, spasticity, hypogonadism, and severe developmental delays.

Properties: The complex is composed of a 130 kDa catalytic subunit (RAB33GAP1) and a 150 kDa non-catalytic subunit (RAB3GAP2). RAB3GAP1 specifically interacts with the N-terminal domain of RAB3GAP2. Structurally, the complex exhibits a tadpole-like architecture, consisting of a knob-shaped head formed by the N-terminal domain of RAB3GAP2, a central body, and an extended, curved tail-like projection.

Gene Ontology: positive regulation of protein lipidation (GO:1903061); GTPase activator activity (GO:0005096); GTPase complex (GO:1905360); guanyl-nucleotide exchange factor activity (GO:0005085)

Components:
- RAB3GAP1 (Rab3 GTPase-activating protein catalytic subunit, UniProt Q15042), 1 copy
- RAB3GAP2 (Rab3 GTPase-activating protein non-catalytic subunit, UniProt Q9H2M9), 1 copy

Disease: Mutations in RAB3GAP1, RAB3GAP2, or RAB18 cause Warburg Micro Syndrome (WMS), a rare recessive disorder marked by microcephaly, cataracts, optic atrophy, spasticity, hypogonadism, and severe developmental delays.
PDB structures: 8VYB
hu.MAP: huMAP3_01063.1
Evidence: physical interaction evidence used in manual assertion (ECO:0000353); emdb:EMD-43655
References: PMID 39779760, PMID 24891604